Relations of Homo sapiens SLC25A48 in Comparative Toxicogenomics Database, through Pathway Commons

SLC25A48 is affected by Aflatoxin B2 alpha [PMID 30157460]; Nicotine [PMID 23825647]; aflatoxin B1 [PMID 30157460, 31555880]; benzo[a]pyrene [PMID 27901495, 30157460, 31555880]; benzo[e]pyrene [PMID 30157460]; maleic acid [PMID 28392987]; methapyrilene [PMID 30157460, 31555880]; valproic acid [PMID 28001369, 29154799].